# hsa-miR-202-3p

Organism: Homo sapiens
Source: miRTarBase
Content: experimentally tested microRNA to target interactions; genes are those of the organism named

Repressed targets with strong evidence (12):
- HK2 (hexokinase 2): Luciferase reporter assay, Western blotting, qRT-PCR; PMID 32194725
- PDCD4 (programmed cell death 4): Luciferase reporter assay, qRT-PCR, Western blot (site uuaUCAAGCCCAUAUUACCUCa); PMID 26276504
- TNFSF13B (TNF superfamily member 13b): Luciferase reporter assay; PMID 26689580
- HAS2 (hyaluronan synthase 2): Luciferase reporter assay; PMID 23334589
- GLI1 (GLI family zinc finger 1): Immunohistochemistry, Luciferase reporter assay, qRT-PCR, Western blot (site GUCCCAUGCACAAGAUGCCCCA, GAAAATATTACAAGATGCCCCA); PMID 23936094
- SOX6 (SRY-box transcription factor 6): Luciferase reporter assay, Western blot; PMID 26770366
- MYCN (MYCN proto-oncogene, bHLH transcription factor): Reporter assay; PMID 21654684
- LRP6 (LDL receptor related protein 6): qRT-PCR, Luciferase reporter assay, Western blot (site CUACCUUUAGAAUCCAUACCUCU, AUAAUGUCUACAUACAUACCUCU); PMID 24704686
- ARL5A (ARF like GTPase 5A): Luciferase reporter assay, Western blot; PMID 24327274
- BDNF (brain derived neurotrophic factor): Luciferase reporter assay, qRT-PCR, Western blotting (site aagGGUACGGGAUAUGGAGa); PMID 32425535
- MALAT1 (metastasis associated lung adenocarcinoma transcript 1): Luciferase reporter assay, qRT-PCR, Western blot; PMID 27887846
- MMP1 (matrix metallopeptidase 1): Luciferase reporter assay; PMID 28068631

Weak evidence from HITS-CLIP, PMID 19536157 (3):
NAP1L1, KHNYN, PAFAH2

Weak evidence from HITS-CLIP, PMID 23313552 (11):
- ATXN2 (ataxin 2)
- DNAJC28 (DnaJ heat shock protein family (Hsp40) member C28)
- EDEM3 (ER degradation enhancing alpha-mannosidase like protein 3)
- FPR1 (formyl peptide receptor 1)
- IPO9 (importin 9)
- KIAA1328 (KIAA1328)
- MIER3 (MIER family member 3)
- NHLRC2 (NHL repeat containing 2)
- ZNF417 (zinc finger protein 417)
- ZNF443 (zinc finger protein 443)
- ZNF799 (zinc finger protein 799)

Weak evidence from HITS-CLIP, PMID 23706177 (17):
CPA4, SLC19A3, CDKAL1, PRIM2, ZNF738, ARL8B, BRI3BP, SAR1A, DTX3L, COX6B1, ITGA3, ZNF584, STAT2, PHACTR4, RFC2, SLC38A7, EIF4A3

Weak evidence from HITS-CLIP, PMID 23824327 (3):
- RWDD1 (RWD domain containing 1)
- ARHGAP22 (Rho GTPase activating protein 22)
- ZNF556 (zinc finger protein 556)

Weak evidence from PAR-CLIP, PMID 20371350 (18):
ABHD17C, BACH1, C1orf21, CALU, E2F6, EIF4EBP1, EMILIN2, GOLGA4, HMGCS1, PARP16, PBX2P1, PEG10, SP1, SURF4, TGOLN2, THYN1, TRIM71, ZBTB37

Weak evidence from PAR-CLIP, PMID 21572407 (37):
- ZNF460 (zinc finger protein 460)
- SLC16A9 (solute carrier family 16 member 9)
- ZNF611 (zinc finger protein 611)
- ACTA1 (actin alpha 1, skeletal muscle)
- ADIPOR2 (adiponectin receptor 2)
- ECHDC1 (ethylmalonyl-CoA decarboxylase 1)
- MCF2L2 (MCF.2 cell line derived transforming sequence-like 2)
- RRM2 (ribonucleotide reductase regulatory subunit M2)
- ZNF526 (zinc finger protein 526)
- LIN52 (lin-52 DREAM MuvB core complex component)
- CDKN1A (cyclin dependent kinase inhibitor 1A)
- TGFBR3 (transforming growth factor beta receptor 3)
- FBXL20 (F-box and leucine rich repeat protein 20)
- ZNF200 (zinc finger protein 200)
- MXD1 (MAX dimerization protein 1)
- ZNF264 (zinc finger protein 264)
- BEND4 (BEN domain containing 4)
- PRORP (protein only RNase P catalytic subunit)
- FAM222B (family with sequence similarity 222 member B)
- LRIG3 (leucine rich repeats and immunoglobulin like domains 3)
- EPHA4 (EPH receptor A4)
- IGF2BP3 (insulin like growth factor 2 mRNA binding protein 3)
- CBX5 (chromobox 5)
- PMPCA (peptidase, mitochondrial processing subunit alpha)
- SALL3 (spalt like transcription factor 3)
- PM20D2 (peptidase M20 domain containing 2)
- PDZD8 (PDZ domain containing 8)
- HAND1 (heart and neural crest derivatives expressed 1)
- DUSP1 (dual specificity phosphatase 1)
- PEX11B (peroxisomal biogenesis factor 11 beta)
- MAPK6 (mitogen-activated protein kinase 6)
- MSI2 (musashi RNA binding protein 2)
- CDV3 (CDV3 homolog)
- AKAP8 (A-kinase anchoring protein 8)
- PLEKHA3 (pleckstrin homology domain containing A3)
- HASPIN (histone H3 associated protein kinase)
- ZNF280B (zinc finger protein 280B)

Weak evidence from PAR-CLIP, PMID 22012620 (4):
LEFTY1, OPRL1, SOD2, WASL

Weak evidence from PAR-CLIP, PMID 22100165 (3):
- ATP6V1G1 (ATPase H+ transporting V1 subunit G1)
- COXFA4P1 (COXFA4 pseudogene 1)
- ZNF774 (zinc finger protein 774)

Weak evidence from PAR-CLIP, PMID 22291592 (2):
PLEKHO1 SLC12A7

Weak evidence from PAR-CLIP, PMID 23446348 (20):
- IKZF3 (IKAROS family zinc finger 3)
- COIL (coilin)
- TSLIG1 (tRNA splicing ligase complex subunit 1)
- SMC1A (structural maintenance of chromosomes 1A)
- ONECUT2 (one cut homeobox 2)
- DIABLO (diablo IAP-binding mitochondrial protein)
- FIGN (fidgetin, microtubule severing factor)
- YOD1 (YOD1 deubiquitinase)
- RDX (radixin)
- CD59 (CD59 molecule (CD59 blood group))
- IGDCC4 (immunoglobulin superfamily DCC subclass member 4)
- RAMAC (RNA guanine-7 methyltransferase activating subunit)
- ZNF644 (zinc finger protein 644)
- AK4 (adenylate kinase 4)
- FZD9 (frizzled class receptor 9)
- STK4 (serine/threonine kinase 4)
- ZNF566 (zinc finger protein 566)
- C1orf210 (chromosome 1 open reading frame 210)
- DNA2 (DNA replication helicase/nuclease 2)
- DVL3 (dishevelled segment polarity protein 3)

Weak evidence from PAR-CLIP, PMID 23592263 (35):
- ABT1 (activator of basal transcription 1)
- AREL1 (apoptosis resistant E3 ubiquitin protein ligase 1)
- ARID3A (AT-rich interaction domain 3A)
- ATG9A (autophagy related 9A)
- ATXN7L3 (ataxin 7 like 3)
- ATXN7L3B (ataxin 7 like 3B)
- CCND1 (cyclin D1)
- EDN1 (endothelin 1)
- EFHD2 (EF-hand domain family member D2)
- FNDC3A (fibronectin type III domain containing 3A)
- FXN (frataxin)
- GLO1 (glyoxalase I)
- H2BC12 (H2B clustered histone 12)
- IGF1R (insulin like growth factor 1 receptor)
- KCTD21 (potassium channel tetramerization domain containing 21)
- KIAA0930 (KIAA0930)
- KLHDC8B (kelch domain containing 8B)
- LATS2 (large tumor suppressor kinase 2)
- MLLT10 (MLLT10 histone lysine methyltransferase DOT1L cofactor)
- MRPL12 (mitochondrial ribosomal protein L12)
- NAA20 (N-alpha-acetyltransferase 20, NatB catalytic subunit)
- NUCB2 (nucleobindin 2)
- PCGF3 (polycomb group ring finger 3)
- PDP2 (pyruvate dehydrogenase phosphatase catalytic subunit 2)
- PLXND1 (plexin D1)
- PMAIP1 (phorbol-12-myristate-13-acetate-induced protein 1)
- POFUT3 (protein O-fucosyltransferase 3)
- POLR2D (RNA polymerase II subunit D)
- PPP1R15B (protein phosphatase 1 regulatory subunit 15B)
- RIMOC1 (RAB7A interacting MON1-CCZ1 complex subunit 1)
- TMTC3 (transmembrane O-mannosyltransferase targeting cadherins 3)
- TNFSF9 (TNF superfamily member 9)
- TSC22D2 (TSC22 domain family member 2)
- YWHAZ (tyrosine 3-monooxygenase/tryptophan 5-monooxygenase activation protein zeta)
- ZC3HAV1L (ZC3HAV1 like)

Weak evidence from PAR-CLIP, PMID 24398324 (18):
HNRNPC, RBFOX2, MBD2, RAB25, NHLRC3, RNF44, PLCG2, CLDN12, MDM2, MDM4, SDR42E1, SUMO1, KMT2D, SEMA4C, RNFT1, PDE12, THBS1, CELF1

Weak evidence from PAR-CLIP, PMID 26701625 (14):
TOMM40L, CXCL8, POTEM, PBX2, CGN, DYRK3, SYT1, TRAPPC10, POLL, FNDC9, H2AC15, POTEG, HMGA2, SDE2

Weak evidence from PAR-CLIP, PMID 27292025 (11):
IL6R, RO60, MAGEA12, MAGEA3, TMED4, AIDA, MAGEA6, ANK1, USP47, STX3, VAMP3
